LARS2 (Homo sapiens): relations recorded in Comparative Toxicogenomics Database
Pathway Commons computed the links between genes from records about chemicals. Many just mean that two genes share a chemical or a treatment in the cited papers.

LARS2 has its state changed by AQP7 [PMID 11972053, 32406909]; AQP9 [PMID 11972053, 19341753, 32406909]; AS3MT [PMID 28537708, 32406909]; CTSL [PMID 23968587, 32406909]; GSTO1 [PMID 16930657, 32406909]; PNP [PMID 12928150, 19248796, 32406909]; SLCO1B1 [PMID 16479312, 32406909].
LARS2 is affected by 2,3,7,8-tetrachlorodibenzodioxine [PMID 11489354]; 2-methylcholine [PMID 21179406]; 4,4'-sulfonyldiphenol [PMID 31601247]; Aflatoxin B2 alpha [PMID 30157460]; CGP 52608 [PMID 28238834]; Copper [PMID 20971185]; aflatoxin B1 [PMID 27153756]; all-trans-retinoic acid [PMID 33167477]; arsenite(3-) [PMID 32406909]; atrazine [PMID 22378314]; benzo[a]pyrene [PMID 20064835, 30157460]; benzo[a]pyrene diol epoxide I [PMID 19150397]; cadmium atom [PMID 35301059]; copper(II) sulfate [PMID 19549813]; cyclosporin A [PMID 20106945, 25562108]; lipopolysaccharide [PMID 31059760]; paracetamol [PMID 21420995, 25704631, 31059760]; perfluorooctanoic acid [PMID 26879310]; silicon dioxide [PMID 25351596]; sodium arsenite [PMID 29361514, 33939924, 34032870]; thapsigargin [PMID 22378314]; tunicamycin [PMID 22378314]; urethane [PMID 28818685].
LARS2 is in a complex with CAPRIN1; G3BP1; RORA.